Curated chemical-gene interactions, Comparative Toxicogenomics Database
Organism: Phalangeridae

Interactions in context:
- the compound inhibits the reaction [chloroacetaldehyde results in decreased activity of SLC34A1 protein] (PMID 17003823)

Compound: Mesna (MeSH D015080)
